RHEA:35915: 1-hexadecanoyl-sn-glycero-3-phosphate + (5Z,8Z,11Z,14Z)-eicosatetraenoyl-CoA = 1-hexadecanoyl-2-(5Z,8Z,11Z,14Z-eicosatetraenoyl)-sn-glycero-3-phosphate + CoA

Left side:
- 1-hexadecanoyl-sn-glycero-3-phosphate [1-palmitoyl-sn-glycerol 3-phosphate(2−)]: CHEBI:57518; formula C19H37O7P, charge -2; SMILES CCCCCCCCCCCCCCCC(=O)OC[C@@H](O)COP(=O)([O-])[O-]
- (5Z,8Z,11Z,14Z)-eicosatetraenoyl-CoA [arachidonoyl-CoA(4−)]: CHEBI:57368; formula C41H62N7O17P3S, charge -4; SMILES CCCCC/C=C\C/C=C\C/C=C\C/C=C\CCCC(=O)SCCNC(=O)CCNC(=O)[C@H](O)C(C)(C)COP(=O)([O-])OP(=O)([O-])OC[C@H]1O[C@@H](n2cnc3c(N)ncnc32)[C@H](O)[C@@H]1OP(=O)([O-])[O-]
Right side:
- 1-hexadecanoyl-2-(5Z,8Z,11Z,14Z-eicosatetraenoyl)-sn-glycero-3-phosphate [1-hexadecanoyl-2-(5Z,8Z,11Z,14Z-eicosatetraenoyl)-sn-glycero-3-phosphate(2−)]: CHEBI:72864; formula C39H67O8P, charge -2; SMILES CCCCC/C=C\C/C=C\C/C=C\C/C=C\CCCC(=O)O[C@H](COC(=O)CCCCCCCCCCCCCCC)COP(=O)([O-])[O-]
- CoA [coenzyme A(4−)]: CHEBI:57287; formula C21H32N7O16P3S, charge -4; SMILES CC(C)(COP(=O)([O-])OP(=O)([O-])OC[C@H]1O[C@@H](n2cnc3c(N)ncnc32)[C@H](O)[C@@H]1OP(=O)([O-])[O-])[C@@H](O)C(=O)NCCC(=O)NCCS
Reaction SMILES (left to right): CCCCCCCCCCCCCCCC(=O)OC[C@@H](O)COP(=O)([O-])[O-].CCCCC/C=C\C/C=C\C/C=C\C/C=C\CCCC(=O)SCCNC(=O)CCNC(=O)[C@H](O)C(C)(C)COP(=O)([O-])OP(=O)([O-])OC[C@H]1O[C@@H](N2C=NC3=C2N=CN=C3N)[C@H](O)[C@@H]1OP(=O)([O-])[O-]>>CCCCC/C=C\C/C=C\C/C=C\C/C=C\CCCC(=O)O[C@H](COC(=O)CCCCCCCCCCCCCCC)COP(=O)([O-])[O-].CC(C)(COP(=O)([O-])OP(=O)([O-])OC[C@H]1O[C@@H](N2C=NC3=C2N=CN=C3N)[C@H](O)[C@@H]1OP(=O)([O-])[O-])[C@@H](O)C(=O)NCCC(=O)NCCS
Status: approved, chemically balanced.
Gene Ontology function: GO:0003841 1-acylglycerol-3-phosphate O-acyltransferase activity
Specific form of: a 1-acyl-sn-glycero-3-phosphate + an acyl-CoA = a 1,2-diacyl-sn-glycero-3-phosphate + CoA (RHEA:19709)

Enzymes curated in Swiss-Prot (5 proteins, 3 organisms):
- Homo sapiens (Human): AGPAT2, 1-acyl-sn-glycerol-3-phosphate acyltransferase beta (O15120; physiological direction left-to-right; experimental; PMID:9242711); AGPAT3, 1-acyl-sn-glycerol-3-phosphate acyltransferase gamma (Q9NRZ7; physiological direction left-to-right; experimental; PMID:21173190)
- Mus musculus (Mouse): Agpat2, 1-acyl-sn-glycerol-3-phosphate acyltransferase beta (Q8K3K7; physiological direction left-to-right; by similarity); Agpat3, 1-acyl-sn-glycerol-3-phosphate acyltransferase gamma (Q9D517; physiological direction left-to-right; experimental; PMID:19114731)
- Pongo abelii (Sumatran orangutan) (Pongo pygmaeus abelii): AGPAT3, 1-acyl-sn-glycerol-3-phosphate acyltransferase gamma (Q5RA57; physiological direction left-to-right; by similarity)

Literature: PMID:21173190, PMID:18772128, PMID:24333445, PMID:9242711, PMID:19114731
